Category: Large cell carcinoma of lung
Organism: Homo sapiens
Source: DisGeNet, disease

Members (32):
- ABL1, ALPK3, ANKK1, ATR, BMX, BRSK1, BTK, CAMK4, CASK, CDC42BPB, DCLK3, DDR2, EPHA3, EPHA5, FGFR1, LATS1, LMTK2, MAP3K2, MTOR, MYO18B, NEK1, NIM1K, NTRK3, ROS1, RPS6KA6, STK33, TRIB1, TRPM6, TRRAP, TTBK1, TTN, WNK3